pifithrin
Danio rerio, Comparative Toxicogenomics Database, MeSH C121565

Pifithrin results in decreased activity of protein:
- tp73 (PMID 18418056)

Effects on cell and tissue processes:
- pifithrin inhibits the reaction [3,4,5,3',4'-pentachlorobiphenyl results in decreased cardiac ventricle morphogenesis], in Embryo, Nonmammalian, Heart (PMID 18660518)
- pifithrin inhibits the reaction [3,4,5,3',4'-pentachlorobiphenyl results in decreased cartilage development], in Embryo, Nonmammalian, Branchial Region (PMID 18660518)
- pifithrin inhibits the reaction [3,4,5,3',4'-pentachlorobiphenyl results in decreased cartilage development], in Embryo, Nonmammalian, Jaw (PMID 18660518)
